Relations of Homo sapiens SLC16A6 in Comparative Toxicogenomics Database, through Pathway Commons
This database curates links between chemicals and genes. Its gene-to-gene pairs are inferred by rule, often only because both genes are linked to the same chemical, so the cited papers may not show a direct effect.

SLC16A6 has its expression controlled by AHR [PMID 20064835]; NOG [PMID 27188386]; TGFB1 [PMID 30165855].
SLC16A6 is affected by 17beta-estradiol [PMID 17404688, 20106945, 20660070, 21632981, 30165855, 31614463]; 17beta-hydroxy-5alpha-androstan-3-one [PMID 29581250]; 2,2',4,4',5,5'-hexachlorobiphenyl [PMID 20638727]; 2,3,7,8-tetrachlorodibenzodioxine [PMID 19465110, 20064835, 20106945, 21215274, 21570461, 21632981 and 3 more]; 3,3',5-triiodo-L-thyronine [PMID 21815645]; 3,4-dichloroaniline [PMID 24172598]; 3-methylcholanthrene [PMID 20348232]; 5-fluorouracil [PMID 15352031, 16510598]; 8-Br-cAMP [PMID 20147733]; CGP 52608 [PMID 28238834]; Dasatinib [PMID 20579391]; FR900359 [PMID 37730182]; Licochalcone B [PMID 33647349]; N-Nitrosopyrrolidine [PMID 32234424]; N-methyl-4-phenylpyridinium [PMID 24810058, 28801915]; acrolein [PMID 32699268]; acrylamide [PMID 32763439]; aflatoxin B1 [PMID 19770486, 32234424]; aldehyde [PMID 25014914]; all-trans-retinoic acid [PMID 33167477]; alpha-pinene [PMID 32699268]; amphotericin B [PMID 28534445]; azathioprine [PMID 22623647]; benzo[a]pyrene [PMID 20064835, 20106945, 21632981, 21871943, 22316170, 32234424]; benzo[a]pyrene diol epoxide I [PMID 19150397, 20018196].
SLC16A6 is affected by benzo[e]pyrene [PMID 30157460]; beta-naphthoflavone [PMID 19737606]; bisphenol A [PMID 29275510]; butanal [PMID 26079696]; cadmium dichloride [PMID 26314618, 33453195]; caffeine [PMID 35688186]; carcinogenic agent [PMID 22269147]; copper(II) sulfate [PMID 19549813]; cyclosporin A [PMID 20106945, 21632981, 25562108]; dioxygen [PMID 25596134, 26516004]; diuron [PMID 24172598]; dorsomorphin [PMID 27188386]; doxorubicin [PMID 29803840]; ethyl methanesulfonate [PMID 23649840]; formaldehyde [PMID 23649840]; hydroquinone [PMID 31256213]; ibuprofen [PMID 25596134]; leflunomide [PMID 28988120]; methapyrilene [PMID 30157460]; methyl methanesulfonate [PMID 23649840]; methylmercury chloride [PMID 28001369]; motexafin gadolinium [PMID 16357179]; mutagen [PMID 22269147]; nickel atom [PMID 25583101]; ozone [PMID 32699268].
SLC16A6 is affected by paracetamol [PMID 22230336, 33387578]; pentanal [PMID 26079696]; perfluorooctanoic acid [PMID 26879310]; progesterone [PMID 17404688, 20660070, 20864642, 22238285]; propanal [PMID 26079696]; quercetin [PMID 21632981]; quinolin-8-ol [PMID 21632981]; rotenone [PMID 29955902]; silicon dioxide [PMID 25895662]; sulindac [PMID 11906190]; thimerosal [PMID 27188386]; trichostatin A [PMID 24935251]; tris(2-butoxyethyl) phosphate [PMID 29024780]; urethane [PMID 28818685]; valproic acid [PMID 17963808, 23179753, 24383497, 24935251, 25192806, 25979313 and 3 more]; volatile organic compound [PMID 32699268]; zidovudine [PMID 24292225]; zinc acetate [PMID 16357179].
SLC16A6 is in a complex with AHR; RORA.